nicotinate degradation III

Source: MetaCyc pathway diagram

Processes:
1. H2O + nicotinate + NADP+ => NADPH + H+ + 6-hydroxynicotinate
   catalysed by: nicotinate hydroxylase (NdhM, NdhS, NdhL, NdhF)
2. 6-hydroxynicotinate + 2 a reduced ferredoxin [iron-sulfur] cluster + 2 H+ => 2 an oxidized ferredoxin [iron-sulfur] cluster + 6-oxo-1,4,5,6-tetrahydronicotinate
   catalysed by: Hnr (inhibited by o-phenanthroline, 2,2'-dipyridyl)
3. 2 H2O + 6-oxo-1,4,5,6-tetrahydronicotinate => (S)-2-formylglutarate + ammonium
   catalysed by: Ena
4. NADH + H+ + (S)-2-formylglutarate => NAD+ + (S)-2-hydroxymethylglutarate
   catalysed by: Hgd
5. (S)-2-hydroxymethylglutarate => H2O + 2-methyleneglutarate
6. 2-methyleneglutarate => (R)-3-methylitaconate
   catalysed by: Mgm (needs or is activated by adenosylcobalamin) (inhibited by (E)-glutaconate, succinate, itaconate, iodoacetamide, citrate, (S)-malate, mesaconate)
7. (R)-3-methylitaconate => dimethylmaleate
   catalysed by: Mii (inhibited by iodoacetate, GSSG, iodoacetamide, p-chloromercuriphenylsulfonate)
8. dimethylmaleate + H2O <=> (2R,3S)-2,3-dimethylmalate
   catalysed by: dimethylmaleate hydratase (DmdA, DmdB) (needs or is activated by Fe2+) (inhibited by N-ethylmaleimide, 5,5'-dithio-bis-2-nitrobenzoate)
9. (2R,3S)-2,3-dimethylmalate => pyruvate + propanoate
   catalysed by: Dml (needs or is activated by Mg2+) (inhibited by iodoacetate, cystamine, propionic anhydride, EDTA)

Identifier: PWY-5055
